Is the Amyloid Hypothesis of Alzheimer's disease therapeutically relevant?
Is the Amyloid Hypothesis of Alzheimer's disease therapeutically relevant?. Andrew F. Teich, et al. Biochem J. ;446(2):165-177. PMC3686157, F2

CREB phosphorylation may be inhibited through inhibition of the PKA pathway, the Uch-L1 proteasomal system, aberrant calpain activity, or inhibition of the cGK pathway. In addition, high β-amyloid levels may reduce histone acetylation, which can impair gene expression necessary for learning and memory. See the text for details.
